Organism: Mus musculus

Receptors in cell-cell communication lists:
Fpr2 (Formyl peptide receptor 2): listed by Baccin 2020, Cain 2020, ConnectomeDB2025, Ding 2016, LIANA mouse consensus, NicheNet v1, OmniPath ligrecextra; inferred from the human pair; stimulation; secreted ligand; curators' verdict: incorrect; PMID 11015447
Igf1r (Insulin-like growth factor 1 receptor): listed by Cain 2020, Ding 2016, LIANA mouse consensus, NicheNet v1, Skelly 2018; predicted
P2rx7 (P2X purinoceptor 7): listed by Cain 2020, CellTalkDB, LIANA mouse consensus, OmniPath ligrecextra, Skelly 2018; stimulation; PMID 30847383, 15067080, 16493063, 18765670
Egfr (Epidermal growth factor receptor): listed by Cain 2020, LIANA mouse consensus, OmniPath ligrecextra, Skelly 2018; stimulation; PMID 26527065
E9QNX9: listed by OmniPath ligrecextra; PMID 32196115, 21685939
Fpr-s1 (Formyl peptide receptor-related sequence 1): listed by OmniPath ligrecextra; stimulation; PMID 11015447

Ligand: Camp
Protein name: Cathelicidin antimicrobial peptide